Organism: Homo sapiens
Modification: phosphorylation

Substrates and sites (the sources may list a subunit or partner of the modifying enzyme):
BCL2L1: Ser62 [PhosphoSite, Sparser; PMID 23953109]
DNM1L: Ser616 [REACH, SIGNOR; PMID 32484300, 33546409]
EEF1A1: Ser396 [PhosphoSite]
HIF3A: Thr12 [RLIMS-P, SIGNOR; PMID 27551449]
HTRA2: Ser142 [REACH, SIGNOR; PMID 17906618, 30013019]
LETM1: Thr192 [PhosphoSite, REACH, RLIMS-P, SIGNOR, Sparser; PMID 29123128, 33546409, 33815143]
MFN2: Ser442 [PhosphoSite, REACH, SIGNOR, Sparser; PMID 24328763, 25132912, 26611876, 28190190, 28684211, 29674596, 29971063, 32161906, 32478067, 32671064, 33546409, 34275172]
[this protein]: Ser228 [PhosphoSite, RLIMS-P; PMID 22910362, 23580245, 23626584, 25527497, 27807026]; Thr257 [PhosphoSite, RLIMS-P; PMID 22724072, 24660806, 24962176]; Ser402 [PhosphoSite, RLIMS-P; PMID 22910362, 25345844, 26740872, 27807026, 27911343, 28438176]
PRKN: Ser65 [PhosphoSite, REACH, RLIMS-P, SIGNOR, Sparser; PMID 22724072, 23256036, 23754282, 24184327, 24647965, 24660806, 24751536, 24901221, 24962176, 25088558, 25284222, 25365205, 25375667, 25474007, 25505445, 25548534, 25595529, 25611391, 25611507, 25697646, 25712550, 25847540, 25849928, 25999423, 26030730, 26116755, 26254304, 26471730, 26631732, 26707701, 26739215, 27374431, 27453777, 27548222, 27554669, 27906179, 28323427, 28400800, 28445716, 28551804, 28626500, 28920079, 29103051, 29183391, 29337137, 29372317, 29422536, 29475881, 29616350, 29660402, 29689231, 29809156, 29883688, 29899409, 29950828, 29971063, 29991771, 30012094, 30063295, 30290272, 30404819, 30679426, 30796971, 30850585, 31025544, 31050206, 31783880, 31882005, 31934838, 31948106, 31963435, 32142685, 32152416, 32161906, 32227113, 32269837, 32351391, 32444656, 32587855, 32751272, 32792864, 32983119, 33063717, 33468256, 33513795, 33628363, 33800548, 33827825]
PTEN: Ser179 [SIGNOR; PMID 37940999]
RAB8A: Ser111 [REACH, RLIMS-P, SIGNOR, Sparser; PMID 26471730, 27070490, 28860483, 31361120, 32227113]
RHOT1: Ser156 [PhosphoSite, REACH, RLIMS-P, SIGNOR, Sparser; PMID 24647965, 24671417, 28556983, 29700661, 31029640, 32671955, 33468256, 22078885]
RPS27A: Ser65 [PhosphoSite]; Thr66 [PhosphoSite]
UBA52: Ser65 [PhosphoSite, SIGNOR; PMID 24784582]; Thr66 [PhosphoSite]
UBB: Ser65 [PhosphoSite]; Thr66 [PhosphoSite]
UBC: Ser65 [PhosphoSite, SIGNOR, Sparser; PMID 24784582, 25857750]; Thr66 [PhosphoSite]
ZNF746: Ser322 [PhosphoSite, SIGNOR, Sparser; PMID 32169097, 28122242]; Ser613 [PhosphoSite, REACH, SIGNOR, Sparser; PMID 28122242, 32169097]

Enzyme: PINK1
Protein name: Serine/threonine-protein kinase PINK1, mitochondrial